# NrdR regulon

Organism: Bordetella petrii DSM 12804
Source: RegPrecise 3
Regulator type: Transcription factor
Regulation mode: repressor
Size: 2 genes in 1 operons
Method: comparative genomics reconstruction; positions are relative to the first gene's start codon

Regulated operons:
Operon nrdA-nrdB
  Sites: TCACTAGAATTAGTGC at -186 (score 5.5); ACACTATATGTAGTGG at -155 (score 5.6)
  nrdA (Bpet0583): Ribonucleotide reductase of class Ia (aerobic), alpha subunit (EC 1.17.4.1)
  nrdB (Bpet0582): Ribonucleotide reductase of class Ia (aerobic), beta subunit (EC 1.17.4.1)

Biological process: Deoxyribonucleotide biosynthesis
Effector: Deoxyribonucleotides
Regulator family: NrdR
Regulator locus tag: Bpet0615
Regulog: NrdR - Alcaligenaceae
